H-NS-Cnu transcription factor complex
Organism: Escherichia coli K-12
Complex Portal accession: CPX-1980
Also called: HNS-Cnu complex; H-NS-YdgT complex; HNS-YdgT complex
Assembly: Heterotrimer

Functions as a transcription factor that negatively regulates a range of bacterial genes. May modulate filamentous growth by antagonizing the binding of dicA (P06966) to a putative operator sequence on its own gene promoter.

Properties: Cnu forms a heterotrimer with the H-NS homodimer (CPX-1965). Asp-44 of Cnu is an essential binding residue for the complex.

Gene Ontology: transcription regulatory region sequence-specific DNA binding (GO:0000976); DNA-binding transcription factor activity (GO:0003700); bacterial nucleoid DNA packaging (GO:0036386); negative regulation of transcription, DNA-templated (GO:0045892); H-NS-Cnu complex (GO:0036411)

Components:
- hns (DNA-binding protein H-NS, UniProt P0ACF8), 2 copies
- cnu (OriC-binding nucleoid-associated protein, UniProt P64467), 1 copy

Evidence: physical interaction evidence used in manual assertion (ECO:0000353); intact:EBI-6956801
References: PMID 23028867